A biochemical reaction

## Equation
Ecgonine methyl ester + Benzoyl-CoA <=> Cocaine + CoA

## Compounds
* CoA (C00010, C21H36N7O16P3S)
* Benzoyl-CoA (C00512, C28H40N7O17P3S)
* Cocaine (C01416, C17H21NO4)
* Ecgonine methyl ester (C12448, C10H17NO3)

## Substrate-product pairs
* CoA / Benzoyl-CoA (RC00004)
* Cocaine / Ecgonine methyl ester (RC00055)

## Pathways
* Tropane, piperidine and pyridine alkaloid biosynthesis (map00960)
* Metabolic pathways (map01100)
* Biosynthesis of secondary metabolites (map01110)

This reaction is benzoyl-CoA:ecgonine methyl ester O-benzoyltransferase.
KEGG reaction R08430

## Enzymes
* cocaine synthase (EC 2.3.1.334)
* (EC 2.3.1.-)

## Orthologs
* cocaine synthase (K28301)
